Lanosterol biosynthesis in Bos taurus (Bovine)

Class: Terpene metabolism

Sub-pathway: lanosterol from farnesyl diphosphate
Step 1 of 3: Squalene synthase, gene FDFT1, UniProt Q32KR6, EC 2.5.1.21
  2 (2E,6E)-farnesyl diphosphate + NADPH + H(+) => squalene + 2 diphosphate + NADP(+) [RHEA:32295]
  2 (2E,6E)-farnesyl diphosphate + NADH + H(+) => squalene + 2 diphosphate + NAD(+) [RHEA:32299]
  presqualene diphosphate + NADH + H(+) => squalene + diphosphate + NAD(+) [RHEA:22228]
  presqualene diphosphate + NADPH + H(+) => squalene + diphosphate + NADP(+) [RHEA:22232]
  2 (2E,6E)-farnesyl diphosphate => presqualene diphosphate + diphosphate [RHEA:22672]
  Cofactors: Mg(2+)
  Location: Endoplasmic reticulum membrane; Multi-pass membrane protein
  Evidence for the pathway: curator inference
Step 3 of 3: Lanosterol synthase, gene LSS, UniProt P84466, EC 5.4.99.7
  (S)-2,3-epoxysqualene = lanosterol [RHEA:14621] PMID:14678783
  Regulation: Inhibited by the benzophenone containing OSC inhibitor Ro48-8071 and to a lesser extent by other benzophene containing inhibitors.
  Location: Endoplasmic reticulum membrane; Peripheral membrane protein
  Evidence for the pathway: experimental (PMID:14678783)
